Role of ROS in signal transduction
Reactive Oxygen Species: A Key Constituent in Cancer Survival. Seema Kumari, et al. Biomark Insights. 2018;13:1177271918755391. PMC5808965, F2

Role of ROS in signal transduction.ROS induce activation of PI3K/AKT/mTOR survival signaling leads to the activation of mainly 2 signaling pathways: Ras-MAPK, which results in cell proliferation, and PI3K-Akt-eNOS, which results in metabolic modulation and cell survival. Hypoxia causes the activation of HIFα-HIFβ, which further activates VEGF, an angiogenic growth factor. In cancer cell ROS, high concentration of ROS activates survival pathway and inactivates PTEN pathway which initiates apoptosis. ROS indicate reactive oxygen species; PTEN, phosphatase and tensin homolog; VEGF, vascular endothelial growth factor.
